VBP1: pathway-derived functional interactions
Reactome functional interaction network. Organism: Homo sapiens.

- VBP1 is functionally linked, without direction, to [same complex, shared input] ACTB, TUBA1A, TUBA1C, TUBA3D, TUBA4A, TUBB1, TUBB2A, TUBB2B, TUBB3, TUBB4A, TUBB4B, TUBB6.
- VBP1 is functionally linked, without direction, to [same complex] PFDN1, PFDN2, PFDN4, PFDN5, PFDN6.
- VBP1 is functionally linked, without direction, to [shared input] CCT2, CCT3, CCT4, CCT5, CCT6A, CCT7, CCT8, TCP1.